# beta-Pinene
KEGG compound C09882

Properties:
* Formula: C10H16
* Exact mass: 136.1252
* Mol weight: 136.23

Classification:
* Lipids > PR  Prenol lipids > PR01 Isoprenoids > PR0102 C10 isoprenoids (monoterpenes) > PR010212 Bicyclic monoterpenoids
* Phytochemical compounds > Terpenoids > Monoterpenoids (C10) > Cyclic monoterpenes

Cross-references:
* CAS: 127-91-3
* PubChem: 12068
* KNApSAcK: C00000816
* NIKKAJI: J2.017F
